Possible Homo sapiens genes, matched automatically to the figure's text: GAL, NPY, FPR1, INSL5, GALR1, SSTR2, CXCL8, PPBP, CXCL2, HCAR3, CNR1, CXCL6, CXCR1, FPR2, APLN, NPY1R, CCR8, AGT, SAA1, CCL28, PPY, GNG4, SSTR1, PMCH, CXCL12, CXCL1, F2RL2, GCG, EDN3, UTS2B, NPSR1, AGTR1, PROK2, GRP, OXTR, GPR4, CHRM1, CXCL3, GNGT1, SST

Caption: PPI network analysis. (a) PPI network with 279 nodes and 1201 edges was constructed using the highest stringent minimum required interaction score of 0.09 by STRING. (b) Module 1 consisted of 32 nodes and 473 edges. (c) Module 2 consisted of 11 nodes and 55 edges.
Paper: Hub Genes and Key Pathway Identification in Colorectal Cancer Based on Bioinformatic Analysis. Jian Lv, et al. Biomed Res Int. 2019;2019:1545680. PMC6874977, Figure 3
Pathway figure: PPI network analysis
